# PRIMARY_PUMPS_(ATPASES)_GENE_FAMILIES_CA2+-TRANSPORTING_ATPASE-LIKE_PROTEIN_FAMILY

Organism: Arabidopsis thaliana
Source: PlantGSEA

Primary Pumps (ATPases) Gene Families ,Ca2+-transporting ATPase-like protein family

Genes (11):
AT5G53010, AT3G22910, ACA1, ACA8, ACA11, ACA7, ACA10, ACA4, AT3G63380, ACA2, ACA9

Collection: other
